5-oxo-L-prolinate (Homo sapiens): relations recorded in HumanCyc
The pairs below are inferred automatically from reactions and complexes. Any citations are for those, not for the pair itself.

5-oxo-L-prolinate is produced from L-gamma-glutamyl phosphate(2-); glutathionate(1-) [PMID 19109178, 25931127].